berberine biosynthesis

Organisms with evidence: Berberis Wilsoniae, Berberis beaniana, Coptis japonica
Source: PlantCyc 17.0

Identifier: PWY-3901
Pathway class: Isoquinoline and Benzylisoquinoline Alkaloid Biosynthesis
Linked pathways: (S)-tetrahydrocolumbamine -> palmatine biosynthesis; (S)-reticuline -> (S)-reticuline biosynthesis I
Expected taxonomic range: Ranunculaceae; Papaveraceae; Menispermaceae; Magnoliaceae; Berberidaceae
References: PMID 11337391, 9750342, 12430014, 12732624, 15722473

Summary:
Berberine, a benzylisoquinoline alkaloid, is derived from tyrosine. Berberine naturally produced in rhizomes of Berberis and Coptis has long been used in clinical anitibacterial treatments. The first committed step in berberine synthesis from the intermediate (S)-reticuline is catalyzed by berberine bridge enzyme (BBE). BBE is a major branch-point enzyme in benzylisoquinoline alkaloid biosynthesis. (S)-reticuline, the substrate of BBE, is the last common intermediate in the berberine/sanguinarine/macarpine biosynthesis branch and the codeine/morphine biosynthesis branch. The enzyme catalyzes the conversion of the N-methyl group of (S)-reticuline into the berberine bridge carbon, C-8 of (S)-scoulerine. The reaction involves the oxidation of the N-methyl group followed by ring closure. The reaction is unique in nature and cannot be achieved by using synthetic methods. All enzymes of the berberine biosynthesis pathway depicted here are stereo-specific. Only the (S)-enantiomers are effective substrates. Like many other alkaloids, the cell type-specific localization of berberine biosynthesis and accumulation are temporally and spatially separated. In Thalictrum flavum, it was shown that the transcripts of nine berberine biosynthetic genes were restricted to the pericycle and adjacent cortical cells of roots, and protoderm of leaf primodia, whereas berberine accumulation is restricted to endodermal cells of roots and pith and cortex of rhizomes[PMID 15722473]. At the subcellular level, as shown in Berberis and Coptis, all enzymes of the pathway were detected in specific vesicles. It is proposed that the vesicles containing the enzymes and the end product berberine are eventually fused with the central vacuole[PMID 12430014]. All of the berberine biosynthetic genes are observed co-expressed in Coptis japonica cultured cells and in roots, which suggests that the expression of these genes is co-regulated[PMID 12732624].

Reactions in order:
1. dioxygen + (S)-reticuline => H+ + hydrogen peroxide + (S)-scoulerine (EC 1.21.3.3; RETICULINE-OXIDASE-RXN)
   enzyme: reticuline oxidase [Papaver somniferum], encoded by BBE1; evidence: PMID 8972604. Note: In Papaver somniferum (opium poppy) and related species, (S)-reticuline serves as a branch-point intermediate in the biosynthesis of numerous isoquinoline alkaloids. The berberine bridge enzyme (BBE) catalyzes the stereospecific conversion of the N-methyl moiety of (S)-reticuline into the berberine bridge carbon of (S)-scoulerine. The Papaver somniferum genome contains three copies of BBE genes. However, two of them contain frame shift mutations. The bbe1 gene appears to be the only one that is expressed in plants and cultured cells. The gene is expressed in roots and stems of mature plants and in seedlings within 3 d after germination. Rapid and transient BBE mRNA accumulation occurred after treatment with a fungal elicitor or with methyl jasmonate. Sequence analysis suggests that the enzyme binds an FAD cofactor at a histidine residue. The putative flavin-binding consensus sequence for a covalently flavinylated His is found near the N terminus.
   enzyme: berberine bridge enzyme [Eschscholzia californica], encoded by BBE; evidence: PMID 19570558, 1946465. Note: A berberine bridge enzyme has been purified from Eschscholzia californica, and the corresponding cDNA cloned. The enzyme is stereo-specific. Only (S)-reticuline, not (R)-reticuline, can be accepted as a substrate. The enzyme catalyzes the oxidation of stereospecific oxidation and carbon–carbon bond formation of (S)-reticuline to (S)-scoulerine. In addition the enzyme can further oxidize (S)-scoulerine to the deeply red protoberberine alkaloid dehydroscoulerine at a much lower rate of conversion,.
   enzyme: berberine bridge enzyme [Thalictrum flavum], encoded by BBE; evidence: PMID 15722473. Note: A cDNA clone was isolated from cell suspension cultures of Thalictrum flavum and recombinantly expressed and functionally characterized. The enzyme catalyzed the conversion of (S)-reticuline to S-scoulerine and a further oxidation to dehydroscoulerine.
   enzyme: (S)-reticuline:oxygen oxidoreductase [Berberis beaniana], gene not recorded (protein berberine bridge enzyme); inhibited by o-phenanthroline, diethyldithiocarbamate, berberine, jatrorrhizine, (S)-norreticuline, EDTA, (S)-scoulerine, (S)-coreximine; located in vacuole; evidence: PMID 12430014, 11722125, 1946465. Note: Immunocytological localization of berberine bridge enzyme (BBE) from different Berberis species, Papaver somniferum and E. californica indicates the enzyme is compartmented within distinct vesicles. The vesicles are most likely originated from ER and are finally fused with the central vacuole. Studies in opium poppy (Papaver somniferum) suggest that the enzyme is active only prior to its entry into the vacuole since the vacuolar pH is below the functional range for BBE. The cDNA of BBE was cloned from E. californica.
2. S-adenosyl-L-methionine + (S)-scoulerine => H+ + S-adenosyl-L-homocysteine + (S)-tetrahydrocolumbamine (EC 2.1.1.117; 2.1.1.117-RXN)
   enzyme: (S)-scoulerine 9-O-methyltransferase [Papaver somniferum], encoded by MT3, MT2; evidence: PMID 22535422. Note: cDNAs of three O-methyltransferases were isolated from Opium poppy and expressed in Escherichia coli. Fourteen benzylisoquinoline alkaloids were tested as potential substrates of the recombinant proteins in in vitro enzyme assays. Among the 14 substrate, SOMT1 reacted with (S)-scoulerine, (S)-tetrahydrocolumbamine, (S)-norreticuline and (S)-reticuline, with the highest activity toward (S)-scoulerine. SOMT2 and SOMT3 only reacted with (S)-scoulerine. SOMT1 had the highest catalytic efficiency towards (S)-scoulerine, whereas the catalytic efficiency of SOMT2 or SOMT3 was 50-fold lower than that of SOMT1. SOMT1 was also shown to sequentially methylate scoulerine to tetrahydrocolumbamine then to tetrahydropalmatine, whereas SOMT2 and SOMT3 only methylated scoulerine to tetrahydrocolumbamine. Knock-down mutants of the three methyltransferases were created by virus-induced gene silencing. Correlation of lower transcripts level with reduced noscapine contents was found in SOMT1 or SOMT2 mutants but not SOMT3, indicating the involvement of SOMT1 and SOMT2 in the noscapine pathway.
   enzyme: S-adenosyl-L-methionine: (S)-scoulerine-9-O-methyltransferase [Coptis japonica], encoded by SMT; inhibited by p-chloromercuribenzoate, berberine (uncompetitive), Ca2+, Mn2+, Cu2+, palmatine. Note: Coptis scoulerine-9-O-methyltransferase (SOMT) is sensitive to end product feedback inhibition. The enzyme is inhibited by berberine and palmatine, two alkaloids found in Coptis, whereas the effects were not reported on Berberis SOMT. The kinetic properties of SOMT from Coptis and Berberis are different which indicate that Coptis SOMT is more effective in the production of berberine. Coptis SOMT is probably a homotrimer or homotetramer. The native molecular mass is 120-140 kDa. The subunit is 41 kDa.
   enzyme: (S)-scoulerine 9-O-methyltransferase [Papaver somniferum], encoded by MT1; evidence: PMID 22653730, 22535422. Note: The MT1 gene from Papaver somniferum was expressed in yeast, and was shown to catalyze the conversion of (S)-scoulerine to S-tetrahydrocolumbamine at high efficiency. Thus the enzyme catalyzes the first committed step in noscapine biosynthesis. cDNAs of three O-methyltransferases were isolated from Opium poppy and expressed in Escherichia coli. Fourteen benzylisoquinoline alkaloids were tested as potential substrates of the recombinant proteins in in vitro enzyme assays. Among the 14 substrate, SOMT1 reacted with (S)-scoulerine, (S)-tetrahydrocolumbamine, (S)-norreticuline and (S)-reticuline, with the highest activity toward (S)-scoulerine. SOMT2 and SOMT3 only reacted with (S)-scoulerine. SOMT1 had the highest catalytic efficiency towards (S)-scoulerine, whereas the catalytic efficiency of SOMT2 or SOMT3 was 50-fold lower than that of SOMT1. SOMT1 was also shown to sequentially methylate scoulerine to tetrahydrocolumbamine then to tetrahydropalmatine, whereas SOMT2 and SOMT3 only methylated scoulerine to tetrahydrocolumbamine. Knock-down mutants of the three methyltransferases were created by virus-induced gene silencing. Correlation of lower transcripts level with reduced noscapine contents was found in SOMT1 or SOMT2 mutants but not SOMT3, indicating the involvement of SOMT1 and SOMT2 in the noscapine pathway.
   enzyme: (S)-scoulerine 9-O-methyltransferase [Eschscholzia californica], encoded by G3OMT; evidence: PMID 28922749, 19624470. Note: An analysis of the Eschscholzia californica genome identified 68 unique and uncharacterized sequences likely to encode O-methyltransferases. Quantitative real-time PCR identified those sequences whose expression correlated with high macarpine production. One of those sequences, named G3OMT, was identical to to a sequence already described in a previous study as encodijg an uncharacterized O-methyltransferase. The gene was cloned with a His6 tag and expressed in Escherichia coli, and the recombinant protein was purified. When incubated with (S)-reticuline, the recombinant enzyme showed dual O-methylation activity against the hydroxy groups at the 7 and 3' positions, and produced (S)-laudanine, (S)-laudanine and (S)-laudanosine. However, since these products are not produced by Eschscholzia californica, it is unlikely that (S)-reticuline is the physiological substrate of the enzyme. When incubated with (S)-scoulerine, the enzyme showed dual O-methylation activity against the hydroxy groups at the 9 and 2 positions, forming (S)-tetrahydrocolumbamine and (S)-tetrahydropalmatine, respectively. Further characterization showed that 9-O-methylation was preferred over 2-O-methylation for (S)-scoulerine. In addition, further metabolism of (S)-2-methylscoulerine was not demonstrated by downstream enzymes, and thus it was proposed that the physiological role of the enzyme is EC 2.1.1.117, (S)-scoulerine 9-O-methyltransferase. The enzyme did not require divalent cations for its activity, and was inhibited by Cu2+, Ni2+ and Zn2+.
   enzyme: S-adenosyl-L-methionine: (S)-scoulerine 9-O-methyltransferase [Berberis Wilsoniae], gene not recorded; inhibited by Cu2+, S-adenosyl-L-homocysteine
3. (S)-tetrahydrocolumbamine + dioxygen + a reduced [NADPH-hemoprotein reductase] => (S)-canadine + H2O + an oxidized [NADPH-hemoprotein reductase] (EC 1.14.19.68; 1.1.3.36-RXN)
   enzyme: canadine synthase [Coptis japonica], encoded by CYP719; inhibited by columbamine, (S)-scoulerine (competitive); evidence: PMID 12732624. Note: CYP719, a canadine synthase, belongs to a novel P450 family and is the first identified P450 that functions as a methylenedioxy bridge-forming enzyme. Methylenedioxy bridge formation, very difficult via organic chemistry, is commonly found in plant secondary metabolites.
   enzyme: canadine synthase [Papaver somniferum], encoded by CYP719A21; evidence: PMID 24316226, 22653730. Note: Differential transcriptom analysis of various Papaver somniferum chemotypes either high or low in noscapine and utilizing a known CYP719A1 homolog was used to identify a cDNA encoding for a (S)-canadine synthase (CYP719A21). The cDNA was expressed in yeast, partially purified and the heterologous enzyme characterized. It could be shown that CYP719A21 in vitro expressed a very high substrate specificity and only accepted S-tetrahydrocolumbamine, catalyzed the formation of its methylenedioxy bridge and yielded S-canadine in the process. The (S)-canadine synthase encoded by CYP719A21 was expressed in all organs investigated but highest in the stem which coincided with the accumulation of noscapine in those organs. The application of virus-induced gene silencing (VIGS) suppressed the transcript levels of CYP719A21 resulting in a severe decrease of noscapine in the opium poppy plant but did not affect the level of other major alkaloids. This technique had previously been used to identify the CYP719A21 and its potential involvement in the noscapine biosynthetic pathway.
   enzyme: (S)-canadine synthase [Argemone mexicana], encoded by CYP719A13; evidence: PMID 21094631. Note: Utilizing an EST dataset obtained from roots of Argemone mexicana and querying the dataset with CYP719A homologs, two cytochrome P450 enzymes (CYP719A13 and CYP719A14) were identified as potential enzymes involved in the biosynthesis of alkaloids in this plant. The cDNA of CYP719A13 was heterologously expressed in Spodoptera frugiperda Sf9 cells, partially purified and characterized with respect to its catalytic and physico-chemical properties. It could be demonstrated that CYP719A13 acts as a benzylisoquinoline synthase. In addition, the enzyme exhibited multiple enzyme activities towards the formation of the methylenedioxy bridges in (S)-cheilanthifoline, (S)-scoulerine and (S)-tetrahydrocolumbamine, yielding (S)-stylopine, (S)-nandinine and (S)-canadine, respectively. CYP719A13 was highly expressed in mature roots and slightly less in stems and leaves of Argemone mexicana. At least in that plant, CYP719A13 appears to be involved in the biosynthetic pathways of both sanguinarine and berberine.
4. H+ + 2 dioxygen + (S)-canadine => 2 hydrogen peroxide + berberine (EC 1.3.3.8; TETRAHYDROBERBERINE-OXIDASE-RXN)
   enzyme: (S)-tetrahydroprotoberberine oxidase [Berberis Wilsoniae], gene not recorded; inhibited by (R)-norreticuline, dicoumarol, hydrogen peroxide, Ag+, morin, berberine, jatrorrhizine, Cd2+, Hg2+, acetylacetone; located in vesicle. Note: In addition to (S)-tetrahydroprotoberberine oxidase (STOX), Coptis (S)-canadine oxidase (COX) can also convert (S)-canadine to berberine. The major differences between the two enzymes are that COX requires iron as a cofactor whereas STOX is a flavoenzyme, and that COX is substrate-specific. Only (S)-canadine was reported an effective substrate of COX, whereas (S)-scoulerine and (S)-norreticuline are not. It is worth mention that the authors originally proposed that, unlike in Coptis, berberine biosynthesis in Berberis is proceeded through columbamine, not canadine. This however was indicated later not the case.
   enzyme: (S)-tetrahydroberberine oxidase [Corydalis saxicola], encoded by (S)-THBO. Note: A cDNA clone was isolated from Corydalis saxicola tissues. The cDNA was recombinantly expressed and the protein characterized for biochemical properties. The protein has (S)-tetrahydroberberine oxidase activity, which is involved in catalyzing the last step of berberine biosynthesis. It involves the dehydrogenation of four hydrogen atoms in (S)-canadine ((S)-tetrahydroberberine ) to produce berberine. The protein is constitutively expressed in roots, stems, leaves and flowers and the highest expression is seen in root tissues [PMID 21706161].
   enzyme: (S)-canadine oxidase [Coptis japonica], encoded by THBO; inhibited by o-phenanthroline. Note: The enzyme exists in two forms, a 150 kDa form and a 58 kDa form. The 58 kDa form is the predominant one present in Coptis cell cultures. Enzyme activity was detected for both forms. In addition to (S)-canadine oxidase (COX) characterized in Coptis, Berberis (S)-tetrahydroprotoberberine oxidase (STOX) can also convert (S)-canadine to berberine. The major differences between the two enzymes are that COX requires iron as a cofactor whereas STOX is a flavoenzyme, and that COX is substrate-specific. Only (S)-canadine was reported an effective substrate, whereas (S)-scoulerine and (S)-norreticuline are not.

Genes (12): BBE1, BBE, MT3, MT2, SMT, MT1, G3OMT, CYP719, CYP719A21, CYP719A13, (S)-THBO, THBO
